Organism: Homo sapiens
Source: DisGeNet, disease

Members (13):
- ADA, ADCYAP1, ADIPOQ, ADRB1, AGT, BDKRB2, CAT, IL1B, KNG1, LIPC, NOS2, PTGS2, TAC1

Category: Reactive Hyperemia